Activation, Macrophages leads to Foam cell formation
Key event relationship 3376, AOP-Wiki
Upstream event: Activation, Macrophages
Downstream event: Foam cell formation

Part of:
- Activation of reactive oxygen species leading the atherosclerosis (AOP 462)